Equation: uracil 5-carboxylate + H(+) = uracil + CO2
Participants:
- uracil 5-carboxylate [uracil-5-carboxylate]: CHEBI:58159; formula C5H3N2O4, charge -1; SMILES O=C([O-])c1c[nH]c(=O)[nH]c1=O
- H(+) [hydron]: CHEBI:15378; formula H, charge 1; SMILES [H+]
- uracil: CHEBI:17568; formula C4H4N2O2, charge 0; SMILES O=c1cc[nH]c(=O)[nH]1
- CO2 [carbon dioxide]: CHEBI:16526; formula CO2, charge 0; SMILES O=C=O
Reaction SMILES (left to right): O=C1NC=C(C(=O)[O-])C(=O)N1.[H+]>>O=C1C=CNC(=O)N1.O=C=O
Status: approved, chemically balanced.

Enzymes curated in Swiss-Prot (4 proteins, 4 organisms):
- Cordyceps militaris (strain CM01) (Caterpillar fungus): CCM_01452 (G3J531; physiological direction left-to-right; experimental; PMID:23917530, PMID:33356236)
- Metarhizium robertsii (strain ARSEF 23 / ATCC MYA-3075) (Metarhizium anisopliae (strain ARSEF 23)): MAA_05919 (E9F0X0; physiological direction left-to-right; experimental; PMID:23917530)
- Neurospora crassa: (Q66Q79; physiological direction left-to-right; experimental; PMID:15794921, PMID:9887216)
- Neurospora crassa (strain ATCC 24698 / 74-OR23-1A / CBS 708.71 / DSM 1257 / FGSC 987): NCU06417 (Q7RYZ8; physiological direction left-to-right; experimental; PMID:15794921, PMID:9887216)

Literature: PMID:15794921, PMID:5482775

Enzyme classification: EC 4.1.1.66, uracil-5-carboxylate decarboxylase
Gene Ontology function: GO:0050382 uracil-5-carboxylate decarboxylase activity
Cross-references: MetaCyc URACIL-5-CARBOXYLATE-DECARBOXYLASE-RXN; KEGG R00973
Rhea entry RHEA:17685.
